CHRM2-mediated signaling via G-alpha-o (inhibitory), inhibiting adenylate cyclase following activation by acetylcholine (Human).
GO-CAM causal activity model. Organism: Homo sapiens.

Steps, upstream to downstream:
1. G protein-coupled acetylcholine receptor activity, enabled by CHRM2 [direct assay: PMID 36690613]
   input: GNAO1 [PMID 36690613]
   occurs in: plasma membrane [PMID 22278061]
   part of: adenylate cyclase-inhibiting G protein-coupled receptor signaling pathway (part of G protein-coupled acetylcholine receptor signaling pathway) [PMID 36690613]
   small-molecule activator (+): acetylcholine
   directly positively regulates (+) step 2 (GNAO1 G protein activity) [mutant phenotype: PMID 29925951]

2. G protein activity, enabled by GNAO1 [sequence similarity: GO_REF:0000024]
   occurs in: cytoplasmic side of plasma membrane [PMID 33408414]
   part of: adenylate cyclase-inhibiting G protein-coupled receptor signaling pathway [PMID 33408414]
   directly negatively regulates (-) step 3 (ADCY6 adenylate cyclase activity)

3. adenylate cyclase activity, enabled by ADCY6 [direct assay: PMID 17916776, PMID 23842570]
   output: 3',5'-cyclic AMP [PMID 17916776, PMID 23842570]
   part of: adenylate cyclase-inhibiting serotonin receptor signaling pathway [GO_REF:0000024]

Gene products: ADCY6, CHRM2, GNAO1